POU3F2 (Homo sapiens): relations recorded in PhosphoSitePlus

POU3F2 has its phosphorylation controlled by MAPK14 [PMID 30804224]; PRKACA [PMID 17543985, 24349301].